cembrene B, 19-Hydroxy cembrene B, 7,19-Dihydroxy cembrene B, cembrene-B-γ-lactone biosynthetic gene cluster from Renilla koellikeri (MIBiG BGC0003378)

Organism: Renilla koellikeri (NCBI taxon 6135)
Biosynthetic class: terpene, Diterpene (precursor GGPP; synthases or cyclases cbCYPc, cbTC, cbSDH, cbCYPb, cbCYPa)
Locus: PP584630.1, positions 1633-26972. Evidence linking the locus to the compound: Heterologous expression [doi:10.1038/s41589-025-01927-y]
Annotation: completeness unknown, quality questionable.

Compounds
- cembrene B: C20H32, 272.2504 Da; SMILES C/C(CC/C=C(C)/CC/C=C(C)\CC/1)=C\CC1=C(C)/C; structure evidence: Mass spectrometry [doi:10.1038/s41589-025-01927-y]
- 19-Hydroxy cembrene B: C20H32O, 288.2453 Da; SMILES C/C(CC/C=C(C)/CC/C=C(C)\CC/1)=C\CC1=C(CO)/C; structure evidence: Mass spectrometry [doi:10.1038/s41589-025-01927-y]
- 7,19-Dihydroxy cembrene B: C20H32O2, 304.2402 Da; SMILES C/C(CC/C=C(C)/CC/C=C(C)\CC/1O)=C\CC1=C(CO)/C; structure evidence: Mass spectrometry [doi:10.1038/s41589-025-01927-y]
- cembrene-B-γ-lactone: C20H28O2, 300.2089 Da; SMILES C/C(CC/C=C(CC/C=C(C[C@@H]1O2)/C)\C)=C\CC1=C(C)C2=O; structure evidence: Mass spectrometry [doi:10.1038/s41589-025-01927-y]

Enzyme order: cbTC->cbCYPb->cbCYPc->cbSDH => Cembrene-B-γ-lactone (C/C(CC/C=C(CC/C=C(C[C@@H]1O2)/C)\C)=C\CC1=C(C)C2=O) [doi:10.1038/s41589-025-01927-y]

Operon: cbCYPb, cbSDH, cbCYPa, cbTC, cbCYPc

Annotated genes
- cbTC (WZB37286.1): cembrene b terpene cyclase
- cbCYPa (WZB37283.1): Cytochrome P450
- cbCYPb (WZB37284.1): Cytochrome P450
- cbCYPc (WZB37285.1): Cytochrome P450
- cbSDH (WZB37282.1): short-chain dehydrogenase

References: doi:10.1038/s41589-025-01927-y